trimethylamine:cytochrome c oxidoreductase
KEGG reaction R02560

## Equation
Trimethylamine + 2 Ferricytochrome c + H2O <=> Trimethylamine N-oxide + 2 Ferrocytochrome c + 2 H+

## Compounds
  H2O (C00001, H2O)
  H+ (C00080, H)
  Ferricytochrome c (C00125, C42H44FeN8O8S2R4)
  Ferrocytochrome c (C00126, C42H44FeN8O8S2R4)
  Trimethylamine (C00565, C3H9N)
  Trimethylamine N-oxide (C01104, C3H9NO)

## Substrate-product pairs
  Trimethylamine / Trimethylamine N-oxide (RC00058)

## Pathways
  Methane metabolism (map00680)
  Metabolic pathways (map01100)
  Microbial metabolism in diverse environments (map01120)

## Enzymes
  trimethylamine-N-oxide reductase (EC 1.7.2.3)

## Orthologs
  trimethylamine-N-oxide reductase (cytochrome c) (torA, K07811): E. coli torA
  trimethylamine-N-oxide reductase (cytochrome c) (torZ, K07812): E. coli torZ
